Twsg1 (MGI:MGI:2137520)
GO-CAM causal activity model. Organism: Mus musculus.

Annotated activities:
- Twsg1 acts causally upstream of or within embryo development (results in development of branchial arch) [mutant phenotype: PMID 15013800]
- Twsg1 acts causally upstream of or within forebrain development (results in development of telencephalon lateral wall) [genetic interaction: PMID 14681194]
- Twsg1 acts causally upstream of or within negative regulation of BMP signaling pathway [direct assay: PMID 15780974]
- Twsg1 acts causally upstream of or within cell differentiation (occurs in tail vertebral cartilage condensation; results in acquisition of features of chondrocyte) [mutant phenotype: PMID 14681194]
- Twsg1 acts causally upstream of or within ossification [mutant phenotype: PMID 12665593]
- Twsg1 acts causally upstream of or within camera-type eye development (results in development of lens) [genetic interaction: PMID 14681194]
- Twsg1 acts causally upstream of or within embryo development (results in development of foregut) [mutant phenotype: PMID 15013800]
- Twsg1 acts causally upstream of or within negative regulation of osteoblast differentiation [direct assay: PMID 15780974]
- Twsg1 acts causally upstream of or within mesoderm formation (results in formation of anatomical entity trunk mesenchyme) [genetic interaction: PMID 15843411]
- Twsg1 acts causally upstream of or within salivary gland morphogenesis [mutant phenotype: PMID 16289463]
- Twsg1 acts causally upstream of or within forebrain development (results in development of future forebrain) [mutant phenotype: PMID 15013800]
- Twsg1 acts causally upstream of or within hemopoiesis [mutant phenotype: PMID 12665593]
- Twsg1 acts causally upstream of or within tissue development (results in development of 1st branchial arch mandibular component) [genetic interaction: PMID 14681194]
- Twsg1 acts causally upstream of or within BMP signaling pathway [genetic interaction: PMID 14681194]
- Twsg1 acts causally upstream of or within camera-type eye development (results in development of retina) [genetic interaction: PMID 14681194]
- Twsg1 acts causally upstream of or within positive regulation of BMP signaling pathway [mutant phenotype: PMID 12665593]
- Twsg1 has protein binding; input Bmp7 [physical interaction: PMID 15843411]
- Twsg1 has protein binding; input Bmp4 [physical interaction: PMID 15381701]
- Twsg1 has protein binding; input Chrd [physical interaction: PMID 15381701]
Other statements:
- Twsg1 (located in extracellular region) [direct assay: PMID 15780974]